FXI(a) in the coagulation cascade
Rationale, design and baseline characteristics of participants in the OCEANIC-STROKE trial of FXIa inhibition for secondary stroke prevention. Mukul Sharma, et al. Eur Stroke J. 2026 Jan;11(1). PMC12866625, F1

FXI(a) in the coagulation cascade. The extrinsic (tissue factor) pathway (light green) is activated after vascular damage, forming a thrombin burst to build a hemostatic plug at the site of injury and thereby stop any bleeding and ensure haemostasis. The intrinsic (contact) pathway (dark blue) is activated by negatively charged surfaces from for example, activated cells, leading to FXI activation and clot formation within the vessel. Thrombin itself activates FXI via the amplification loop to generate a secondary burst of thrombin, allowing an initial clot to grow and obstruct the vessel lumen. While both pathways of thrombus formation are inhibited by FX inhibitors, inhibiting FXIa maintains the ability to form a clot at the specific site of vessel wall injury and haemostasis is relatively independent of FXIa. Dashed arrows indicate minimal involvement of FXIa in haemostasis
